A biosynthetic gene cluster
Organism: Streptomyces zelensis (NCBI taxon 1981977)
Biosynthetic class: other
Locus: KY379149.1
Annotation: completeness unknown, quality questionable.

Genes, in cluster order
- ARK19471.1: hypothetical protein. predicted role: biosynthetic, additional
- ARK19472.1: beta-lactamase. predicted role: biosynthetic, additional
- ARK19473.1: isochorismatase
- c10R1 (ARK19474.1): regulator. predicted role: regulatory
- c10A (ARK19475.1): tryptophan synthase. predicted role: biosynthetic, additional; domains PALP
- c10B (ARK19476.1): NIpC/p60-like transpeptidase
- c10C (ARK19477.1): oxidoreductase. predicted role: biosynthetic, additional
- c10D (ARK19478.1): methyltransferase. predicted role: biosynthetic, additional; domain order oMT
- c10E (ARK19479.1): hypothetical protein
- c10F (ARK19480.1): NIpC/p60-like transpeptidase
- c10G (ARK19481.1): AMP-dependent synthetase/ligase. predicted role: biosynthetic, additional; domains AMP-binding
- c10H (ARK19482.1): ferredoxin
- c10I (ARK19483.1): dioxygenase
- c10J (ARK19484.1): 4-hydroxyphenylacetate 3-monooxygenase
- c10R2 (ARK19485.1): ABC transporter-related protein. predicted role: biosynthetic, additional
- c10K (ARK19486.1): AMP-dependent synthetase/ligase
- c10L (ARK19487.1): hydrolase. predicted role: biosynthetic, additional
- c10M (ARK19488.1): hydrolase. predicted role: biosynthetic, additional
- c10N (ARK19489.1): decarboxylase. predicted role: biosynthetic, additional; domains Aminotran_1_2, Aminotran_5, DegT_DnrJ_EryC1
- c10O (ARK19490.1): hydrolase. predicted role: biosynthetic, additional
- c10R3 (ARK19491.1): transporter. predicted role: transport
- c10R4 (ARK19492.1): transporter. predicted role: transport
- c10P (ARK19493.1): radical SAM enzyme. predicted role: biosynthetic, additional; domains PF04055
- c10Q (ARK19494.1): methyltransferase. predicted role: biosynthetic, additional
- c10S (ARK19495.1): hydrolase. predicted role: biosynthetic, additional
- c10T (ARK19496.1): radical SAM methyltransferase. predicted role: biosynthetic, additional; domains PF04055
- c10R5 (ARK19497.1): DNA alkylation repair enzyme
- c10U (ARK19498.1): hypothetical protein
- c10V (ARK19499.1): hypothetical protein
- c10W (ARK19500.1): carbamoyltransferase. predicted role: biosynthetic, additional; domains Carbam_trans_N
- c10R6 (ARK19501.1): regulator
- ARK19502.1: urea transporter
- ARK19503.1: urease

References: PMID 28426198

This cluster makes CC-1065 (MIBiG BGC0001540).

Compounds
- CC-1065: C37H33N7O8, 703.2391 Da; SMILES CC1=CNC2=C1[C@@]34C[C@@H]3CN(C4=CC2=O)C(=O)C5=CC6=C7CCN(C7=C(C(=C6N5)OC)O)C(=O)C8=CC9=C1CCN(C1=C(C(=C9N8)OC)O)C(=O)N; bioactivity: cytotoxic